BioModels MODEL1703060000: Ahmad2017 - Genome-scale metabolic model (iGT736) of Geobacillus thermoglucosidasius (C56-YS93) (part 4 of 5)

Ahmad2017 - Genome-scale metabolic model (iGT736) of Geobacillus thermoglucosidasius (C56-YS93)
This model is described in the article:
A Genome Scale Model of Geobacillus thermoglucosidasius (C56-YS93) reveals its biotechnological potential on rice straw hydrolysate
Ahmad Ahmada, Hassan B. Hartmanb, S. Krishnakumara, David A. Fellb, Mark G. Poolmanb, Shireesh Srivastavaa
Journal of Biotechnology
Abstract:
Rice straw is a major crop residue which is burnt in many countries, creating significant air pollution. Thus, alternative routes for disposal of rice straw are needed. Biotechnological treatment of rice straw hydrolysate has potential to convert this agriculture waste into valuable biofuel(s) and platform chemicals. Geobacillus thermoglucosidasius is a thermophile with properties specially suited for use as a biocatalyst in lignocellulosic bioprocesses, such as high optimal temperature and tolerance to high levels of ethanol. However, the capabilities of Geobacillus thermoglucosidasius to utilize sugars in rice straw hydrolysate for making bioethanol and other platform chemicals have not been fully explored. In this work, we have created a genome scale metabolic model (denoted iGT736) of the organism containing 736 gene products, 1159 reactions and 1163 metabolites. The model was validated both by purely theoretical approaches and by comparing the behaviour of the model to previously published experimental results. The model was then used to determine the yields of a variety of platform chemicals from glucose and xylose — two primary sugars in rice straw hydrolysate. A comparison with results from a model of Escherichia coli shows that Geobacillus thermoglucosidasius is capable of producing a wider range of products, and that for the products also produced by Escherichia coli, the yields are comparable. We also discuss strategies to utilise arabinose, a minor component of rice straw hydrolysate, and propose additional reactions to lead to the synthesis of xylitol, not currently produced by Geobacillus thermoglucosidasius. Our results provide additional motivation for the current exploration of the industrial potential of Geobacillus thermoglucosidasius and we make our model publicly available to aid the development of metabolic engineering strategies for this organism.

397. IMIDPHOSDEHYD-RXN: D-ERYTHRO-IMIDAZOLE-GLYCEROL-P <=> WATER + IMIDAZOLE-ACETOL-P
398. IMP-DEHYDROG-RXN: NAD + WATER + IMP <=> NADH + XANTHOSINE-5-PHOSPHATE + PROTON
399. IMPCYCLOHYDROLASE-RXN: PHOSPHORIBOSYL-FORMAMIDO-CARBOXAMIDE => WATER + IMP
400. INOPHOSPHOR-RXN: INOSINE + Pi => RIBOSE-1P + HYPOXANTHINE
401. INORGPYROPHOSPHAT-RXN: PPI => 2 Pi
402. IPPISOM-RXN: DELTA3-ISOPENTENYL-PP <=> CPD-4211
403. ISOCHORMAT-RXN: WATER + ISOCHORISMATE <=> DIHYDRO-DIOH-BENZOATE + PYRUVATE
404. ISOCHORSYN-RXN: CHORISMATE <=> ISOCHORISMATE
405. ISOCIT-CLEAV-RXN: THREO-DS-ISO-CITRATE <=> SUC + GLYOX
406. ISOCITDEH-RXN: NADP + THREO-DS-ISO-CITRATE => NADPH + 2-KETOGLUTARATE + CARBON-DIOXIDE
407. ISOPROPANOL-DEHYDROGENASE-NADP+-RXN: NADP + ISO-PROPANOL <=> NADPH + PROTON + ACETONE
408. ISPH2-RXN-(NAD): NADH + PROTON + HYDROXY-METHYL-BUTENYL-DIP => NAD + DELTA3-ISOPENTENYL-PP + WATER
409. ISPH2-RXN-(NADP): PROTON + NADPH + HYDROXY-METHYL-BUTENYL-DIP => WATER + NADP + DELTA3-ISOPENTENYL-PP
410. Ile_tx: ILE => x_ILE
411. IsoHexadecanoate_Synth: 7 MALONYL-COA + ISOVALERYL-COA + 14 NADPH + 14 PROTON => 15-Methyl-hexadecanoic Acid + 6 WATER + 7 CARBON-DIOXIDE + 8 CO-A + 14 NADP
412. IsoPalmitate_Synth: 6 MALONYL-COA + ISOBUTYRYL-COA + 12 NADPH + 12 PROTON => IsoPalmitate + 5 WATER + 6 CARBON-DIOXIDE + 7 CO-A + 12 NADP
413. IsoTetradecanoate_Synth: 6 MALONYL-COA + ISOVALERYL-COA + 12 NADPH + 12 PROTON => 13-Methyl-tetradecanoic Acid + 5 WATER + 6 CARBON-DIOXIDE + 7 CO-A + 12 NADP
414. KDPGALDOL-RXN: 2-KETO-3-DEOXY-6-P-GLUCONATE => PYRUVATE + GAP
415. L-ASPARTATE-OXID-RXN: L-ASPARTATE + OXYGEN-MOLECULE => HYDROGEN-PEROXIDE + IMINOASPARTATE + PROTON
416. L-GLN-FRUCT-6-P-AMINOTRANS-RXN: FRUCTOSE-6P + GLN <=> GLT + CPD-13469
417. L-GULONOLACTONE-OXIDASE-RXN: OXYGEN-MOLECULE + L-GULONO-1-4-LACTONE <=> HYDROGEN-PEROXIDE + CPD-329
418. L-IDITOL-2-DEHYDROGENASE-RXN: CPD-369 + NAD <=> NADH + CPD-15616
419. L-LACTATE-DEHYDROGENASE-RXN: NADH + PYRUVATE + PROTON => L-LACTATE + NAD
420. LACTALDDEHYDROG-RXN: NAD + WATER + LACTALD <=> NADH + 2 PROTON + L-LACTATE
421. LCYSDESULF-RXN: CYS + WATER => HS + PYRUVATE + AMMONIUM
422. LEUCINE-DEHYDROGENASE-RXN: LEU + NAD <=> 2K-4CH3-PENTANOATE + NADH + AMMONIUM
423. LINOLENOYL-RXN: LINOLENIC_ACID + ATP + CO-A => LINOLENOYL-COA + PPI + AMP
424. LONG-CHAIN-ACYL-COA-DEHYDROGENASE-RXN: ETF-Oxidized + Long-Chain-234-Saturated-acyl-CoAs => ETF-Reduced + Long-Chain-Trans-23-Dehydroacyl-CoA
425. LONG-CHAIN-ENOYL-COA-HYDRATASE-RXN: Long-Chain-3S-Hydroxyacyl-CoAs => WATER + Long-Chain-Trans-23-Dehydroacyl-CoA
426. LONG-CHAIN-FATTY-ACYL-COA-REDUCTASE-RXN: CO-A + NADP + Long-Chain-Aldehydes => PROTON + Long-Chain-Acyl-CoAs + NADPH
427. LUMAZINESYN-RXN: AMINO-RIBOSYLAMINO-1H-3H-PYR-DIONE + DIHYDROXY-BUTANONE-P <=> 2 WATER + PROTON + DIMETHYL-D-RIBITYL-LUMAZINE + Pi
428. LYSINE-23-AMINOMUTASE-RXN: LYS <=> CPD-233
429. Lact_tx: L-LACTATE => x_LACTATE
430. Leu_tx: LEU => x_LEU
431. Lys_tx: LYS => x_LYS
432. MALATE-DEH-RXN: MAL + NAD <=> NADH + OXALACETIC_ACID
433. MALIC-NADP-RXN: NADP + MAL => NADPH + PYRUVATE + CARBON-DIOXIDE
434. MALSYN-RXN: GLYOX + WATER + ACETYL-COA => PROTON + CO-A + MAL
435. MALTOSE-6-PHOSPHATE-GLUCOSIDASE-RXN: CPD-1244 <=> GLC + GLC-6-P
436. MANNONDEHYDRAT-RXN: D-MANNONATE <=> WATER + 2-DEHYDRO-3-DEOXY-D-GLUCONATE
437. MANNONOXIDOREDUCT-RXN: PROTON + NADH + FRUCTURONATE => NAD + D-MANNONATE
438. MANNPDEHYDROG-RXN: MANNITOL-1P + NAD <=> NADH + PROTON + FRUCTOSE-6P
439. MANNPISOM-RXN: MANNOSE-6P <=> FRUCTOSE-6P
440. MERCAPYSTRANS-RXN: 3-MERCAPTO-PYRUVATE + HCN => PYRUVATE + PROTON + HSCN
441. METBALT-RXN: O-SUCCINYL-L-HOMOSERINE + WATER <=> SUC + 2-OXOBUTANOATE + 2 PROTON + AMMONIA
442. METHENYLTHFCYCLOHYDRO-RXN: 5-10-METHENYL-THF <=> 10-FORMYL-THF
443. METHGLYSYN-RXN: DIHYDROXY-ACETONE-PHOSPHATE => METHYL-GLYOXAL + Pi
444. METHIONINE-GAMMA-LYASE-RXN: MET + WATER => 2-OXOBUTANOATE + CPD-7671 + AMMONIUM
445. METHYLACETOACETYLCOATHIOL-RXN: CO-A + 2-METHYL-ACETO-ACETYL-COA <=> ACETYL-COA + PROPIONYL-COA
446. METHYLACYLYLCOA-HYDROXY-RXN: CPD-12173 <=> METHACRYLYL-COA
447. METHYLCROTONYL-COA-CARBOXYLASE-RXN: 3-METHYL-CROTONYL-COA + HCO3 + ATP => ADP + TRANS-3-METHYL-GLUTACONYL-COA + PROTON + Pi
448. METHYLENETHFDEHYDROG-NADP-RXN: METHYLENE-THF + NADP <=> NADPH + 5-10-METHENYL-THF
449. METHYLGLUTACONYL-COA-HYDRATASE-RXN: WATER + TRANS-3-METHYL-GLUTACONYL-COA => 3-HYDROXY-3-METHYL-GLUTARYL-COA
450. METHYLMALONYL-COA-EPIM-RXN: METHYL-MALONYL-COA <=> D-METHYL-MALONYL-COA
451. METHYLMALONYL-COA-MUT-RXN: METHYL-MALONYL-COA <=> SUC-COA
452. METHYLTHIOADENOSINE-NUCLEOSIDASE-RXN: WATER + 5-METHYLTHIOADENOSINE => CPD-560 + ADENINE
453. MHPELY-RXN: 4-HYDROXY-2-KETOVALERATE <=> PYRUVATE + ACETALD
454. MMUM-RXN: CPD-397 + HOMO-CYS <=> 2 MET + PROTON
455. MYO-INOSITOL-1OR-4-MONOPHOSPHATASE-RXN: WATER + 1-L-MYO-INOSITOL-1-P => Pi + MYO-INOSITOL
456. MeTHF_tx: 5-METHYL-THF => x_MeTHF
457. Met_tx: MET => x_MET
458. MethylthioDribose_tx: CPD-560 => x_MTR
459. N-ACETYLDIAMINOPIMELATE-DEACETYLASE-RXN: CPD-1771 => LL-DIAMINOPIMELATE + ACET
460. N-ACETYLGLUTPREDUCT-RXN: CPD-469 + Pi + NADP <=> NADPH + N-ACETYL-GLUTAMYL-P
461. N-ACETYLNEURAMINATE-SYNTHASE-RXN: WATER + PHOSPHO-ENOL-PYRUVATE + N-acetyl-D-mannosamine <=> CPD0-1123 + Pi
462. N-ACETYLTRANSFER-RXN: GLT + ACETYL-COA => CO-A + ACETYL-GLU
463. NAD-KIN-RXN: NAD + ATP => PROTON + NADP + ADP
464. NAD-SYNTH-GLN-RXN: GLN + WATER + ATP + DEAMIDO-NAD => NAD + PPI + PROTON + AMP + GLT
465. NAD-SYNTH-NH3-RXN: AMMONIUM + ATP + DEAMIDO-NAD => NAD + PPI + PROTON + AMP
466. NADH-DEHYDROGENASE-QUINONE-RXN: PROTON + CPD-3766 + NADH => MENADIOL + NAD
467. NADH_DH_ubi: NADH + UBIQUINONE-8 + 4 PROTON_i => NAD + 3 PROTON_p + CPD-9956
468. NADPH-DEHYDROGENASE-FLAVIN-RXN: CPD-316 + NADP => NADPH + RIBOFLAVIN + 2 PROTON
469. NADPH_tx: NADPH => x_NADPH
470. NADPYROPHOSPHAT-RXN: WATER + NAD <=> AMP + NICOTINAMIDE_NUCLEOTIDE + 2 PROTON
471. NADP_tx: NADP => x_NADP
472. NAD_tx: NAD => x_NAD
473. NAG1P-URIDYLTRANS-RXN: UTP + N-ACETYL-D-GLUCOSAMINE-1-P + PROTON <=> UDP-N-ACETYL-D-GLUCOSAMINE + PPI
474. NAG6PDEACET-RXN: WATER + N-ACETYL-D-GLUCOSAMINE-6-P <=> CPD-13469 + ACET
475. NAPHTHOATE-SYN-RXN: CPD-6972 + PROTON <=> CPD-9925 + WATER
476. NH3_tx: x_NH3 => AMMONIA
477. NICONUCADENYLYLTRAN-RXN: PROTON + NICOTINATE_NUCLEOTIDE + ATP => PPI + DEAMIDO-NAD
478. NICOTINAMID-RXN: WATER + NIACINAMIDE <=> NIACINE + AMMONIUM
479. NICOTINATEPRIBOSYLTRANS-RXN: ADP + PPI + Pi + NICOTINATE_NUCLEOTIDE <=> PRPP + NIACINE + ATP
480. NITRATREDUCT-RXN: NITRATE + NADH => NITRITE + NAD
481. NITRIC-OXIDE-REDUCTASE-RXN: 2 Cytochromes-C-Reduced + 2 NITRIC-OXIDE <=> NITROUS-OXIDE + 2 Cytochromes-C-Oxidized
482. NITRIC-OXIDE-SYNTHASE-RXN: 3 NADPH + PROTON + 2 ARG + 4 OXYGEN-MOLECULE => 4 WATER + 2 L-CITRULLINE + 2 NITRIC-OXIDE + 3 NADP
483. NITRITE-REDUCTASE-CYTOCHROME-RXN: Cytochromes-C-Reduced + 2 PROTON + NITRITE => WATER + NITRIC-OXIDE + Cytochromes-C-Oxidized
484. NMNAMIDOHYDRO-RXN: WATER + NICOTINAMIDE_NUCLEOTIDE <=> NICOTINATE_NUCLEOTIDE + AMMONIUM
485. O-ACETYLHOMOSERINE-THIOL-LYASE-RXN: CPD-7671 + CPD-667 <=> MET + PROTON + ACET
486. O-SUCCHOMOSERLYASE-RXN: O-SUCCINYL-L-HOMOSERINE + CYS <=> SUC + PROTON + L-CYSTATHIONINE
487. O-SUCCINYLBENZOATE-COA-LIG-RXN: O-SUCCINYLBENZOATE + ATP + CO-A => CPD-6972 + PPI + AMP
488. O-SUCCINYLBENZOATE-COA-SYN-RXN: CPD-9923 <=> WATER + O-SUCCINYLBENZOATE
489. O2_tx: x_O2 => OXYGEN-MOLECULE
490. OHMETHYLBILANESYN-RXN: WATER + 4 PORPHOBILINOGEN <=> HYDROXYMETHYLBILANE + 4 AMMONIUM
491. OHMETPYRKIN-RXN: HMP + ATP <=> AMINO-HYDROXYMETHYL-METHYL-PYR-P + ADP + PROTON
492. ORNCARBAMTRANSFER-RXN: CARBAMOYL-P + L-ORNITHINE => PROTON + Pi + L-CITRULLINE
493. ORNITHINE-GLU-AMINOTRANSFORASE-RXN: 2-KETOGLUTARATE + L-ORNITHINE <=> L-GLUTAMATE_GAMMA-SEMIALDEHYDE + GLT
494. ORNITHINE-RACEMASE-RXN: L-ORNITHINE <=> CPD-217
495. ORNMUTST-RXN: CPD-217 <=> 24DINH2-PENTANOATE
496. OROPRIBTRANS-RXN: OROTATE + PRPP => PPI + OROTIDINE-5-PHOSPHATE
497. OROTATE-REDUCTASE-NADH-RXN: DI-H-OROTATE + NAD => OROTATE + NADH + PROTON
498. OROTPDECARB-RXN: OROTIDINE-5-PHOSPHATE <=> UMP + CARBON-DIOXIDE
499. OXALYL-COA-DECARBOXYLASE-RXN: OXALYL-COA + PROTON <=> CARBON-DIOXIDE + FORMYL-COA
500. P-PANTOCYSDECARB-RXN: R-4-PHOSPHOPANTOTHENOYL-L-CYSTEINE + PROTON <=> CARBON-DIOXIDE + PANTETHEINE-P
501. P-PANTOCYSLIG-RXN: CYS + CTP + 4-P-PANTOTHENATE => PPI + PROTON + R-4-PHOSPHOPANTOTHENOYL-L-CYSTEINE + CMP
502. PABASYN-RXN: CHORISMATE + GLN <=> 4-AMINO-4-DEOXYCHORISMATE + GLT
503. PALMITOYL-COA-HYDROLASE-RXN: WATER + PALMITYL-COA => CO-A + PALMITATE + PROTON
504. PANTEPADENYLYLTRAN-RXN: PROTON + ATP + PANTETHEINE-P <=> PPI + DEPHOSPHO-COA
505. PANTOATE-BETA-ALANINE-LIG-RXN: L-PANTOATE + ATP + B-ALANINE => PPI + PROTON + PANTOTHENATE + AMP
506. PANTOTHENATE-KIN-RXN: PANTOTHENATE + ATP <=> PROTON + ADP + 4-P-PANTOTHENATE
507. PA_15iso_synth_NADH: 2 IsoPalmitate + NADH + DIHYDROXY-ACETONE-PHOSPHATE <=> PA_15iso + NAD
508. PA_15iso_synth_NADPH: NADPH + 2 IsoPalmitate + DIHYDROXY-ACETONE-PHOSPHATE <=> NADP + PA_15iso
509. PA_16_synth_NADH: DIHYDROXY-ACETONE-PHOSPHATE + NADH + 2 Palmitate <=> PA + NAD
510. PA_16_synth_NADPH: NADPH + DIHYDROXY-ACETONE-PHOSPHATE + 2 Palmitate <=> PA + NADP
511. PA_16iso_synth_NADH: NADH + DIHYDROXY-ACETONE-PHOSPHATE + 2 13-Methyl-tetradecanoic Acid <=> PA_16iso + NAD
512. PA_16iso_synth_NADPH: NADPH + DIHYDROXY-ACETONE-PHOSPHATE + 2 13-Methyl-tetradecanoic Acid <=> PA_16iso + NADP
513. PA_17iso_synth_NADH: 2 15-Methyl-hexadecanoic Acid + NADH + DIHYDROXY-ACETONE-PHOSPHATE <=> NAD + PA_17iso
514. PA_17iso_synth_NADPH: NADPH + 2 15-Methyl-hexadecanoic Acid + DIHYDROXY-ACETONE-PHOSPHATE <=> NADP + PA_17iso
515. PEPCARBOX-RXN: PHOSPHO-ENOL-PYRUVATE + HCO3 => Pi + OXALACETIC_ACID
516. PEPCARBOXYKIN-RXN: OXALACETIC_ACID + ATP => PHOSPHO-ENOL-PYRUVATE + CARBON-DIOXIDE + ADP
517. PEPDEPHOS-RXN: PHOSPHO-ENOL-PYRUVATE + ADP => PYRUVATE + ATP
518. PEPSYNTH-RXN: PYRUVATE + ATP => AMP + PHOSPHO-ENOL-PYRUVATE + Pi
519. PEPTIDYLPROLYL-ISOMERASE-RXN: CPD-8624 <=> CPD-8625
520. PE_15iso_synth: PS_15iso <=> PE_15iso + CARBON-DIOXIDE
521. PE_16_synth: PS <=> CARBON-DIOXIDE + PE
522. PE_16iso_synth: PS_16iso <=> PE_16iso + CARBON-DIOXIDE
523. PE_17iso_synth: PS_17iso <=> PE_17iso + CARBON-DIOXIDE
524. PGLUCISOM-RXN: GLC-6-P <=> FRUCTOSE-6P
525. PGLYCDEHYDROG-RXN: G3P + NAD <=> 3-P-HYDROXYPYRUVATE + NADH + PROTON
526. PG_15iso_synth: GLYCEROL-3P + WATER + CDPdag_15iso <=> PG_15iso + Pi + CMP
527. PG_16_synth: CDPdag + GLYCEROL-3P + WATER <=> PG + Pi + CMP
528. PG_16iso_synth: GLYCEROL-3P + WATER + CDPdag_16iso <=> PG_16iso + Pi + CMP
529. PG_17iso_synth: GLYCEROL-3P + WATER + CDPdag_17iso <=> PG_17iso + Pi + CMP
530. PHENYLALANINE-DEHYDROGENASE-RXN: PHE + NAD <=> PHENYL-PYRUVATE + NADH + AMMONIUM
531. PHOSACETYLTRANS-RXN: Pi + ACETYL-COA <=> CO-A + ACETYL-P
532. PHOSGLYPHOS-RXN: DPG + ADP <=> G3P + ATP
533. PHOSMANMUT-RXN: MANNOSE-1P <=> MANNOSE-6P
534. PHOSPHATE-BUTYRYLTRANSFERASE-RXN: BUTYRYL-COA + Pi <=> CO-A + BUTYRYL-P
535. PHOSPHOKETOLASE-RXN: XYLULOSE-5-PHOSPHATE + Pi => ACETYL-P + GAP
536. PORPHOBILSYNTH-RXN: 2 5-AMINO-LEVULINATE <=> 2 WATER + PROTON + PORPHOBILINOGEN
537. PPENTOMUT-RXN: RIBOSE-1P <=> CPD-15318
538. PPGPPSYN-RXN: GUANOSINE-5DP-3DP => GDP + PPI
539. PPPGPPHYDRO-RXN: GDP-TP => Pi + GUANOSINE-5DP-3DP
540. PRAISOM-RXN: N-5-PHOSPHORIBOSYL-ANTHRANILATE <=> CARBOXYPHENYLAMINO-DEOXYRIBULOSE-P
541. PRDABST-RXN: D-PROLINE + NADH + PROTON <=> 5-AMINOPENTANOATE + NAD
542. PREPHENATEDEHYDRAT-RXN: PREPHENATE + PROTON => PHENYL-PYRUVATE + WATER + CARBON-DIOXIDE
543. PREPHENATEDEHYDROG-RXN: PREPHENATE + NAD <=> NADH + P-HYDROXY-PHENYLPYRUVATE + CARBON-DIOXIDE
544. PRIBFAICARPISOM-RXN: PHOSPHORIBOSYL-FORMIMINO-AICAR-P <=> PHOSPHORIBULOSYL-FORMIMINO-AICAR-P
545. PROLINE-RACEMASE-RXN: PRO <=> D-PROLINE
546. PROPCOASYN-RXN: ETF-Oxidized + PROPIONYL-COA => ACRYLYL-COA + ETF-Reduced
547. PROPIONATE--COA-LIGASE-RXN: PROPIONATE + ATP + CO-A => PROPIONYL-COA + PPI + AMP
548. PROPIONYL-COA-CARBOXY-RXN: PROPIONYL-COA + HCO3 + ATP <=> ADP + PROTON + D-METHYL-MALONYL-COA + Pi
549. PROPKIN-RXN: PROPIONYL-P + ADP => PROPIONATE + ATP
550. PROTOHEMEFERROCHELAT-RXN: PROTOPORPHYRIN_IX + FE+2 <=> PROTOHEME + 2 PROTON
551. PROTOPORGENOXI-RXN: PROTOPORPHYRINOGEN + 3 OXYGEN-MOLECULE => 3 HYDROGEN-PEROXIDE + PROTOPORPHYRIN_IX
552. PRPPAMIDOTRANS-RXN: PRPP + GLN <=> 5-P-BETA-D-RIBOSYL-AMINE + PPI + GLT
553. PRPPSYN-RXN: ATP + CPD-15318 <=> AMP + PRPP
554. PRTRANS-RXN: ANTHRANILATE + PRPP <=> PPI + N-5-PHOSPHORIBOSYL-ANTHRANILATE
555. PSERTRANSAM-RXN: 3-P-HYDROXYPYRUVATE + GLT <=> 3-P-SERINE + 2-KETOGLUTARATE
556. PSERTRANSAMPYR-RXN: 3OH-4P-OH-ALPHA-KETOBUTYRATE + GLT <=> 2-KETOGLUTARATE + 4-PHOSPHONOOXY-THREONINE
557. PS_15iso_synth: CDPdag_15iso + SER <=> PS_15iso + CMP
558. PS_16_synth: SER + CDPdag <=> PS + CMP
559. PS_16iso_synth: CDPdag_16iso + SER <=> PS_16iso + CMP
560. PS_17iso_synth: CDPdag_17iso + SER <=> PS_17iso + CMP
561. PYRIMSYN1-RXN: S-ADENOSYLMETHIONINE + 5-PHOSPHORIBOSYL-5-AMINOIMIDAZOLE => FORMATE + MET + CARBON-MONOXIDE + AMINO-HYDROXYMETHYL-METHYL-PYR-P + CH33ADO
562. PYRIMSYN3-RXN: AMINO-HYDROXYMETHYL-METHYL-PYR-P + ATP <=> ADP + AMINO-HYDROXYMETHYL-METHYLPYRIMIDINE-PP
563. PYRROLINECARBREDUCT-RXN-(NAD): 2 PROTON + L-DELTA1-PYRROLINE_5-CARBOXYLATE + NADH => PRO + NAD
564. PYRROLINECARBREDUCT-RXN-(NADP): NADPH + L-DELTA1-PYRROLINE_5-CARBOXYLATE + 2 PROTON => NADP + PRO
565. PYRUFLAVREDUCT-RXN: 2 Oxidized-ferredoxins + PYRUVATE + CO-A <=> 2 Reduced-ferredoxins + CARBON-DIOXIDE + PROTON + ACETYL-COA
566. PYRUVATE-CARBOXYLASE-RXN: PYRUVATE + HCO3 + ATP => ADP + OXALACETIC_ACID + Pi
567. PYRUVDEH-RXN: NAD + PYRUVATE + CO-A => NADH + CARBON-DIOXIDE + ACETYL-COA
568. PYRUVFORMLY-RXN: FORMATE + ACETYL-COA <=> CO-A + PYRUVATE
569. Palmitate_Synth: 7 ATP + 14 NADPH + 8 ACETYL-COA <=> 14 NADP + 7 ADP + Palmitate + 8 CO-A + 7 Pi
570. PeptG_synth: NADPH + UNDECAPRENYL-DIPHOSPHATE + 3 L-ALPHA-ALANINE + 2 UDP-N-ACETYL-D-GLUCOSAMINE + D-GLT + 5 ATP + MESO-DIAMINOPIMELATE + PHOSPHO-ENOL-PYRUVATE <=> UMP + 5 ADP + UDP + Peptidoglycan + NADP + 7 Pi
571. Peptidoglycan_tx: Peptidoglycan => x_Peptidoglycan
572. Phe_tx: PHE => x_PHE
573. Phosphatidylethanolamine_15iso_tx: PE_15iso => x_PE_15iso
574. Phosphatidylethanolamine_16iso_tx: PE_16iso => x_PE_16iso
575. Phosphatidylethanolamine_17iso_tx: PE_17iso => x_PE_17iso
576. Phosphatidylethanolamine_tx: PE => x_PE
577. Phosphatidylglycerol_15iso_tx: PG_15iso => x_PG_15iso
578. Phosphatidylglycerol_16iso_tx: PG_16iso => x_PG_16iso
579. Phosphatidylglycerol_17iso_tx: PG_17iso => x_PG_17iso
580. Phosphatidylglycerol_tx: PG => x_PG
581. Pi_tx: x_Pi => Pi
582. Pro_tx: PRO => x_PRO
583. Pyr_tx: PYRUVATE => x_PYRUVATE
584. QUINOLINATE-SYNTHA-RXN: DIHYDROXY-ACETONE-PHOSPHATE + IMINOASPARTATE <=> 2 WATER + QUINOLINATE + Pi
585. QUINOPRIBOTRANS-RXN: QUINOLINATE + 2 PROTON + PRPP => PPI + CARBON-DIOXIDE + NICOTINATE_NUCLEOTIDE
586. R-2-METHYLMALATE-DEHYDRATASE-RXN: CPD-31 <=> 2-METHYLMALEATE + WATER
587. R10-RXN: RIBULOSE-5P + FORMALDEHYDE => CPD-26
588. R11-RXN: BUTYRYL-COA + ACET <=> BUTYRIC_ACID + ACETYL-COA
589. R12-RXN: CPD-26 <=> FRUCTOSE-6P
590. R125-RXN: CPD-159 + ACETYL-COA <=> CPD-672 + 3-KETOBUTYRATE
591. R145-RXN: CPD-1063 <=> WATER + CPD-8999
592. R146-RXN: OXYGEN-MOLECULE + CPD-85 <=> FORMATE + PROTON + CPD-7672 + CARBON-MONOXIDE
593. R147-RXN: OXYGEN-MOLECULE + CPD-85 => FORMATE + PROTON + CPD-479
594. R222-RXN: NAD + WATER + CPD-371 => NADH + CPD-195 + 2 PROTON
595. R223-RXN: CPD-195 + ATP + CO-A => PPI + CPD-196 + AMP
596. R229-RXN: WATER + CPD-366 => Pi + CPD-367
597. R311-RXN: WATER + ACRYLAMIDE => ACRYLATE + AMMONIUM
598. R341-RXN: 2 GLN + 2 ATP + CPD-687 <=> 2 ADP + CPD-688 + 2 Pi + 2 GLT
599. R344-RXN: CPD-694 + ATP <=> P3I + CPD-690
600. R345-RXN: 4 GLN + CPD-690 + 4 WATER + 4 ATP => 4 ADP + CPD-691 + 4 PROTON + 4 Pi + 4 GLT
601. R346-RXN: ADENOSYLCOBINAMIDE + WATER <=> 1-AMINO-PROPAN-2-OL + CPD-691
602. R601-RXN: SUC + CPD-9718 <=> CPD-12125 + FUM
603. R608-RXN: WATER + CPD-928 <=> CPD-110 + OXOPENTENOATE + PROTON
604. R621-RXN-(NAD): 2 NITRIC-OXIDE + 2 OXYGEN-MOLECULE + NADH => 2 NITRATE + NAD
605. R621-RXN-(NADP): NADPH + 2 OXYGEN-MOLECULE + 2 NITRIC-OXIDE => 2 NITRATE + NADP
606. R82-RXN: CPD-8999 <=> 2-HYDROXY-3-KETO-5-METHYLTHIO-1-PHOSPHOP + PROTON
607. R83-RXN: WATER + 2-HYDROXY-3-KETO-5-METHYLTHIO-1-PHOSPHOP => CPD-85 + Pi
608. RHAMNISOM-RXN: CPD0-1112 <=> CPD-16566
609. RHAMNULOKIN-RXN: CPD-16567 + ATP <=> PROTON + RHAMNULOSE-1P + ADP
610. RHAMNULPALDOL-RXN: RHAMNULOSE-1P <=> DIHYDROXY-ACETONE-PHOSPHATE + LACTALD
611. RIB5PISOM-RXN: CPD-15318 <=> RIBULOSE-5P
612. RIBOFLAVIN-SYN-RXN: 2 DIMETHYL-D-RIBITYL-LUMAZINE + PROTON <=> AMINO-RIBOSYLAMINO-1H-3H-PYR-DIONE + RIBOFLAVIN
613. RIBOFLAVINKIN-RXN: RIBOFLAVIN + ATP <=> FMN + PROTON + ADP
614. RIBOFLAVINSYNDEAM-RXN: WATER + DIAMINO-OH-PHOSPHORIBOSYLAMINO-PYR + PROTON <=> CPD-602 + AMMONIUM
615. RIBOFLAVINSYNREDUC-RXN: NADPH + PROTON + CPD-602 => CPD-1086 + NADP
616. RIBOKIN-RXN: CPD-10330 + ATP => PROTON + ADP + CPD-15318
617. RIBOPHOSPHAT-RXN: WATER + CPD-1086 <=> AMINO-RIBOSYLAMINO-1H-3H-PYR-DIONE + Pi
618. RIBOSYLHOMOCYSTEINASE-RXN: CPD-564 <=> HOMO-CYS + DIHYDROXYPENTANEDIONE
619. RIBULP3EPIM-RXN: RIBULOSE-5P <=> XYLULOSE-5-PHOSPHATE
620. RXN-10: L-ASPARTATE + ATP + O-UREIDOHOMOSERINE => CANAVANINOSUCCINATE + PPI + PROTON + AMP
621. RXN-10040: NADH + PROTON + CPD-10797 + OXYGEN-MOLECULE => NAD + WATER + CPD-10796
622. RXN-10060: R-3-hydroxycerotoyl-ACPs + NADP => NADPH + PROTON + 3-oxo-cerotoyl-ACPs
623. RXN-10062: Cerotoyl-ACPs + NAD => Trans-D2-hexacos-2-enoyl-ACPs + NADH + PROTON
624. RXN-10086: CPD-9407 + ACETYL-COA <=> CO-A + CPD-10832
625. RXN-10089: NAD + WATER + IMIDAZOLE_ACETALDEHYDE <=> NADH + 4-IMIDAZOLEACETATE + 2 PROTON
626. RXN-10698: CPD-11519 + NAD => CPD-11520 + NADH + PROTON
627. RXN-10702: CPD-11523 + NAD => NADH + CPD-11524 + PROTON
628. RXN-10703: NAD + CPD-11527 => CPD-11528 + NADH + PROTON
629. RXN-10711: WATER + CPD-10546 => PROTON + INDOLE_ACETATE_AUXIN + METOH
630. RXN-10715: NAD + INDOLE_ACETALDEHYDE + WATER <=> NADH + INDOLE_ACETATE_AUXIN + 2 PROTON
631. RXN-10717: INDOLE_ACETALDEHYDE + NADPH + PROTON => NADP + CPD-341
632. RXN-10737: ARSENATE + Red-Thioredoxin => Ox-Thioredoxin + CPD-763
633. RXN-10780: NAD + WATER + 5-HYDROXYINDOLE_ACETALDEHYDE <=> NADH + 2 PROTON + 5-HYDROXYINDOLE_ACETATE
634. RXN-10814: 2-KETOGLUTARATE + PHE <=> PHENYL-PYRUVATE + GLT
635. RXN-10819: PHENYLACETATE + ATP + CO-A => CPD-207 + PPI + AMP
636. RXN-10851: 2 CPD-11281 + 2 PROTON <=> HS + CPD-11763
637. RXN-10857: CPD-11770 <=> AMINO-OH-HYDROXYMETHYL-DIHYDROPTERIDINE + GLYCOLALDEHYDE
638. RXN-10911: CPD-11878 + NAD => PROTON + NADH + DIHYDROXYPHENYLGLYCOLALDEHYDE
639. RXN-10912: DIHYDROXYPHENYLGLYCOLALDEHYDE + NAD + WATER <=> NADH + 2 PROTON + CPD-11879
640. RXN-10915: CPD-11497 + NAD <=> CPD-11876 + NADH + PROTON
641. RXN-10917: NAD + WATER + CPD-11876 <=> NADH + 2 PROTON + VANILLYL_MANDELATE
642. RXN-10952: WATER + D-MYO-INOSITOL-4-PHOSPHATE <=> Pi + MYO-INOSITOL
643. RXN-10953: WATER + CPD-6701 <=> Pi + MYO-INOSITOL
644. RXN-10954: WATER + CPD-6702 <=> Pi + MYO-INOSITOL
645. RXN-11029: UDP-N-ACETYL-D-GLUCOSAMINE + CPD-11997 <=> UDP + PROTON + CPD-11998
646. RXN-11065: 2 CPD-12259 <=> CPD-12230 + UNDECAPRENYL-DIPHOSPHATE + 4 D-ALANINE
647. RXN-11150: WATER + CPD-501 <=> Pi + D-Galactopyranuronate
648. RXN-11151: NADPH + CPD-15633 + PROTON => NADP + CPD0-1083
649. RXN-11152: PROTON + CPD0-1083 <=> WATER + CPD-330
650. RXN-11153: CPD-330 + NAD <=> NADH + PROTON + ASCORBATE
651. RXN-11209: NADPH + PROTON + THYMINE => DIHYDRO-THYMINE + NADP
652. RXN-11210: WATER + 2 PROTON + 3-UREIDO-ISOBUTYRATE <=> AMMONIUM + CARBON-DIOXIDE + CPD-471
653. RXN-11211: WATER + DIHYDRO-THYMINE <=> 3-UREIDO-ISOBUTYRATE + PROTON
654. RXN-11213: NAD + CH3-MALONATE-S-ALD + WATER + CO-A => PROPIONYL-COA + NADH + HCO3 + PROTON
655. RXN-11217: HYDANTOIN <=> N-CARBAMOYLGLYCINE
656. RXN-11218: CPD-111 + OXYGEN-MOLECULE <=> CPD-8782
657. RXN-11219: OXYGEN-MOLECULE + 4-METHYLCATECHOL <=> CPD-8781
658. RXN-11245: NAD + CPD-12199 => PROTON + NADH + CPD-10600
659. RXN-11291: 2 CPD-12297 => UNDECAPRENYL-DIPHOSPHATE + CPD-12259 + PROTON
660. RXN-11302: 2 CPD-12231 => D-ALANINE + CPD-12261
661. RXN-11319: NADH + S-ADENOSYLMETHIONINE + TYR <=> NAD + CH33ADO + 2 PROTON + MET + CPD-108 + CPD-12279
662. RXN-11344: CPD-302 + ATP + CPD-12305 => ADP + PROTON + Pi + CPD-12306
663. RXN-11346: UDP-N-ACETYL-D-GLUCOSAMINE + CPD-12303 <=> UDP + PROTON + CPD-12304
664. RXN-11347: CPD-12258 + CPD-9646 <=> CPD-12303 + UMP
665. RXN-11348: 2 CPD-12307 <=> CPD-12308 + UNDECAPRENYL-DIPHOSPHATE + PROTON
666. RXN-11349: 3 WATER + 2 CPD-12308 => UNDECAPRENYL-DIPHOSPHATE + PROTON + CPD-12309 + 4 D-ALANINE
667. RXN-11350: 2 CPD-12295 => UNDECAPRENYL-DIPHOSPHATE + CPD-12310 + PROTON
668. RXN-11351: 3 WATER + 2 CPD-12310 => UNDECAPRENYL-DIPHOSPHATE + PROTON + 4 D-ALANINE + CPD-12311
669. RXN-11382: NADP + GLYCEROL => NADPH + PROTON + L-GLYCERALDEHYDE
670. RXN-11501: WATER + CPD-170 => CPD-1099 + GALACTOSE
671. RXN-11619: NAD + WATER + 2-TRANS6-TRANS-FARNESAL <=> NADH + 2 PROTON + CPD-12585
672. RXN-11662: S-3-HYDROXYBUTANOYL-COA + NAD <=> ACETOACETYL-COA + NADH + PROTON
673. RXN-11667: S-3-HYDROXYBUTANOYL-COA <=> WATER + CROTONYL-COA
674. RXN-11715: CPD-12676 + Pi => CPD-12677 + ADENINE
675. RXN-11726: NADPH + PROTON + CROTONYL-COA => BUTYRYL-COA + NADP
676. RXN-11737: L-CYSTEATE + 2-KETOGLUTARATE => CPD-380 + GLT
677. RXN-11743: Pi + CPD-5923 => CPD-12706 + ADENINE
678. RXN-11832: ATP + CMP <=> CDP + ADP
679. RXN-12002: ATP + UMP => UDP + ADP
680. RXN-12070: CPD0-2184 + WATER <=> CPD-14447 + FUM + PROTON
681. RXN-12071: CPD-13034 + NAD <=> PROTON + NADH + CPD-10796
682. RXN-12072: NADH + CPD-674 + PROTON + OXYGEN-MOLECULE => NAD + CPD-13034
683. RXN-12076: Reduced-Rusticyanins + Cytochromes-C552-Ox <=> Oxidized-Rusticyanins + Cytochromes-C552-Red
684. RXN-12078: NADP + GALACTITOL <=> NADPH + GALACTOSE + PROTON
685. RXN-12130: 2 Cytochromes-C-Reduced + NITROUS-OXIDE + 2 PROTON => WATER + NITROGEN-MOLECULE + 2 Cytochromes-C-Oxidized
686. RXN-12195: WATER + CTP <=> Pi + CDP + PROTON
687. RXN-12196: UTP => Pi + UDP
688. RXN-12197: WATER + UDP => Pi + UMP + PROTON
689. RXN-12198: WATER + CDP => Pi + PROTON + CMP
690. RXN-12252: CPD-173 + CPD-13172 <=> CPD-13174
691. RXN-12303-(NAD): PLASTOQUINONE + NADH + PROTON <=> Plastoquinols + NAD
692. RXN-12303-(NADP): NADPH + PLASTOQUINONE + PROTON <=> NADP + Plastoquinols
693. RXN-12444: FMN + NADPH + 2 PROTON => NADP + FMNH2
694. RXN-12484: NADP + ETOH <=> NADPH + ACETALD
695. RXN-12490: NAD + CPD0-2244 => PROTON + NADH + CPD0-2123
696. RXN-12561: ACETYL-COA + PROPIONYL-COA <=> CO-A + CPD-13534
697. RXN-12565: BUTYRYL-COA + ACETYL-COA => CO-A + K-HEXANOYL-COA
698. RXN-12570: OH-HEXANOYL-COA + NAD => K-HEXANOYL-COA + NADH + PROTON
699. RXN-12610: CPD-13576 + 2 PROTON + AMINO-HYDROXYMETHYL-METHYLPYRIMIDINE-PP <=> PPI + CARBON-DIOXIDE + THIAMINE-P
700. RXN-12611: CPD-13575 + 2 PROTON + AMINO-HYDROXYMETHYL-METHYLPYRIMIDINE-PP <=> PPI + CARBON-DIOXIDE + THIAMINE-P
701. RXN-12613: WATER + CPD-13578 <=> HMP + AMMONIUM
702. RXN-12691: CPD-13704 + NADH + PROTON + OXYGEN-MOLECULE => NAD + WATER + CPD-13680
703. RXN-12705: CPD-13694 + NAD => PROTON + NADH + CPD-13695
704. RXN-12710: ACETYL-COA + CPD-13700 => CO-A + CPD-13699
705. RXN-12714: ANDROST4ENE + NAD <=> CPD-13704 + NADH
706. RXN-12717: FMNH2 + CPD-13708 + OXYGEN-MOLECULE => WATER + PROTON + CPD-13709 + FMN
707. RXN-12718: WATER + 3-HYDROXY-5917-TRIOXO-45910-DISECOA <=> CPD-13711 + PROTON + CPD-13712
708. RXN-12720: 2 PROTON + SELENATE + ATP <=> PPI + CPD-13713
709. RXN-12721: 2 GLUTATHIONE + CPD-13713 => SELENITE + 3 PROTON + AMP + OXIDIZED-GLUTATHIONE
710. RXN-12726: ACETYLSERINE + CPD-678 => L-SELENOCYSTEINE + 2 PROTON + ACET
711. RXN-12729: CPD-13717 + WATER => PYRUVATE + PROTON + AMMONIUM + SELENOHOMOCYSTEINE
712. RXN-12734: WATER + CPD-13712 <=> CPD-13722
713. RXN-12746: CPD-13711 + ATP + CO-A => PPI + CPD-13754 + AMP
714. RXN-12747: NADPH + CPD-13754 + PROTON => NADP + CPD-13755
715. RXN-12750: NAD + CPD-13757 <=> CPD-13758 + NADH + PROTON
716. RXN-12978: ATP + 5Z8Z11Z14Z17Z-EICOSAPENTAENOATE + CO-A => PPI + CPD-14018 + AMP
717. RXN-12994-(NAD): CPD-14422 + PROTON + NADH => CPD-14419 + NAD
718. RXN-12994-(NADP): CPD-14422 + NADPH + PROTON => NADP + CPD-14419
719. RXN-13008: 3-HYDROXY-DOCOSAPENTAENOYL-ACP + NADP <=> NADPH + 3-OXO-EICOSAPENTAENOYL-ACP
720. RXN-13158: 2-D-THREO-HYDROXY-3-CARBOXY-ISOCAPROATE + NAD <=> 2K-4CH3-PENTANOATE + NADH + CARBON-DIOXIDE
721. RXN-13163: 2-D-THREO-HYDROXY-3-CARBOXY-ISOCAPROATE <=> 3-CARBOXY-3-HYDROXY-ISOCAPROATE
722. RXN-13171: WATER + CPD-14165 <=> PROTON + OXOPENTENOATE + 2-3-DIHYDROXYBENZOATE
723. RXN-13198: PROPANOL + NAD => NADH + PROTON + CPD-665
724. RXN-13202: HCO3 + AMMONIUM + 2 ATP => 2 ADP + CARBAMOYL-P + Pi
725. RXN-13290: CPD-14268 + ATP + CO-A => PPI + CPD-14269 + AMP
726. RXN-13313: CPDQT-520 <=> Pi + CPD-2183
727. RXN-13403: UROPORPHYRINOGEN-III + 2 S-ADENOSYLMETHIONINE <=> DIHYDROSIROHYDROCHLORIN + 2 ADENOSYL-HOMO-CYS
728. RXN-13418: FMNH2 + CPD-3745 + OXYGEN-MOLECULE => WATER + GLYCOLALDEHYDE + 2 PROTON + FMN + SO3
729. RXN-13443-(NAD): CPD-14423 + NADH + PROTON <=> NAD + CPD-14424
730. RXN-13443-(NADP): NADPH + CPD-14423 + PROTON <=> NADP + CPD-14424
731. RXN-13449: Short-Chain-234-Saturated-acyl-CoAs + ETF-Oxidized => Short-Chain-Trans-23-Dehydroacyl-CoA + ETF-Reduced
732. RXN-13614: CPD-3617 + ATP + CO-A => CPD-10267 + PPI + AMP
733. RXN-13616: WATER + T2-DECENOYL-COA => CPD0-2244
734. RXN-13617: ACETYL-COA + CPD-196 => CO-A + CPD0-2123
735. RXN-13671: NAD + CPD-7000 + CO-A => NADH + PROTON + ISOBUTYRYL-COA
736. RXN-13684: WATER + Mercapturates => S-Substituted-L-Cysteines + ACET
737. RXN-13704: OXYGEN-MOLECULE + 3-SULFOCATECHOL <=> HSO3 + CPD-8720
738. RXN-13805: CPD-14772 + GLYCEROL-3P <=> CO-A + CPD-14828
739. RXN-13908: CPD-14931 => WATER + CPD-14932
740. RXN-14014: PROTON + NADPH + CPD-14443 => WATER + DELTA1-PIPERIDEINE-2-6-DICARBOXYLATE + NADP
741. RXN-14023: NADPH + GLYCOLALDEHYDE + PROTON => GLYCOL + NADP
742. RXN-14025: UMP => Pi + URIDINE
743. RXN-14026: CMP => CYTIDINE + Pi
744. RXN-1404: 2 WATER + INDOLEYL-CPD => INDOLE_ACETATE_AUXIN + AMMONIUM
745. RXN-14047: CIT <=> THREO-DS-ISO-CITRATE
746. RXN-14063: ADENOSYLCOBINAMIDE + GTP => GDP + ADENOSYLCOBINAMIDE-P + PROTON
747. RXN-14064: WATER + CPD-3709 => PROTON + CPD-3708
748. RXN-14073: WATER + GLYCEROPHOSPHOGLYCEROL => GLYCEROL-3P + GLYCEROL + PROTON
749. RXN-14074: GDP + ADP <=> AMP + GTP
750. RXN-14091: WATER + CPD-3725 => CPD-3724 + PROTON
751. RXN-14112: WATER + CPD-3713 => CPD-3711 + PROTON
752. RXN-14113: CPD-3707 + WATER => CPD-3706 + PROTON
753. RXN-14116: WATER + NAD + L-GLUTAMATE_GAMMA-SEMIALDEHYDE => NADH + 2 PROTON + GLT
754. RXN-14117: GTP + PYRUVATE <=> GDP + PHOSPHO-ENOL-PYRUVATE
755. RXN-14120: IDP + ATP <=> ITP + ADP
756. RXN-14130: CPD-10267 + PROTON + FAD <=> FADH2 + T2-DECENOYL-COA
757. RXN-14131: PROTON + TETRADECANOYL-COA + FAD => CPD-15568 + FADH2
758. RXN-14136: WATER + CPD0-2030 => GLYCEROL-3P + SER + PROTON
759. RXN-14160: L-1-GLYCEROPHOSPHORYLETHANOL-AMINE + WATER => ETHANOL-AMINE + GLYCEROL-3P + PROTON
760. RXN-14175: L-PANTOATE + ATP + B-ALANINE => ADP + PANTOTHENATE + Pi
761. RXN-14177: S-ADENOSYLMETHIONINE + CPD-15152 => PROTON + ADENOSYL-HOMO-CYS + CPD-15153
762. RXN-14189: HYDROGEN-PEROXIDE + METOH <=> FORMALDEHYDE
763. RXN-14192: PYRUVATE + DATP <=> PHOSPHO-ENOL-PYRUVATE + DADP
764. RXN-14193: BUTYRYL-COA + PROTON + FAD => FADH2 + CROTONYL-COA
765. RXN-14207: PYRUVATE + DGTP <=> PHOSPHO-ENOL-PYRUVATE + DGDP
766. RXN-14223: 2-DEOXYRIBOSE + ATP <=> ADP + CPD-12166